Pentose and glucuronate interconversion in Caldicellulosiruptor bescii (strain ATCC BAA-1888 / DSM 6725 / KCTC 15123 / Z-1320) (Anaerocellum thermophilum)

Class: Carbohydrate metabolism

Member: Uronate isomerase, gene uxaC (Athe_1402), UniProt B9MS46, EC 5.3.1.12
  D-glucuronate = D-fructuronate [RHEA:13049]
  aldehydo-D-galacturonate = keto-D-tagaturonate [RHEA:27702]
  Evidence for the pathway: by sequence model
